ic_1306: Oxidative Phosphorylation
Organism: Escherichia coli CFT073
49 reactions and 91 genes.

- ADP [cytosol] + 4 H+ [periplasm] + Phosphate [cytosol] ⇌ ATP [cytosol] + H2O [cytosol] + 3 H+ [cytosol]. ATP synthase (four protons for one ATP) (periplasm) (EC 3.6.3.14), encoded by ((C_RS21980 and C_RS21985 and C_RS21990) and (atpC and C_RS21960 and C_RS21965 and C_RS21970 and C_RS21975) and C_RS21995) or ((C_RS21980 and C_RS21985 and C_RS21990) and (atpC and C_RS21960 and C_RS21965 and C_RS21970 and C_RS21975)).
- ATP + CoA + D-Carnitine → ADP + D-carnitinyl-CoA + Phosphate in the cytosol. D-Carnitine-CoA Ligase, encoded by C_RS00215.
- L-Carnitinyl-CoA ⇌ D-carnitinyl-CoA in the cytosol. Carnitine-CoA racemase (EC 5.1.1), encoded by C_RS00210.
- 2 H+ [cytosol] + 0.5 O2 [cytosol] + Ubiquinol-8 [cytosol] → H2O [cytosol] + 2 H+ [periplasm] + Ubiquinone-8 [cytosol]. Cytochrome oxidase bd (ubiquinol-8: 2 protons) (periplasm), encoded by (C_RS05265 and C_RS05270) or (C_RS03815 and C_RS03820).
- 4 H+ [cytosol] + 0.5 O2 [cytosol] + Ubiquinol-8 [cytosol] → H2O [cytosol] + 4 H+ [periplasm] + Ubiquinone-8 [cytosol]. Cytochrome oxidase bo3 (ubiquinol-8: 4 protons) (periplasm), encoded by C_RS02495 and C_RS02500 and C_RS02505 and C_RS02510.
- Formate [periplasm] + 2 H+ [cytosol] + Ubiquinone-8 [cytosol] → CO2 [periplasm] + H+ [periplasm] + Ubiquinol-8 [cytosol]. Formate dehydrogenase (quinone-8) (periplasm), encoded by (C_RS22890 and C_RS22895 and C_RS08945) or (C_RS08945 and C_RS08950 and C_RS08955).
- Glycerol 3-phosphate + Ubiquinone-8 → Dihydroxyacetone phosphate + Ubiquinol-8 in the cytosol. Glycerol-3-phosphate dehydrogenase (ubiquinone-8), encoded by (C_RS13205 and C_RS13210 and C_RS13215) or C_RS19895.
- D-Glucose [periplasm] + H2O [periplasm] + Ubiquinone-8 [cytosol] → D-Gluconate [periplasm] + H+ [periplasm] + Ubiquinol-8 [cytosol]. Glucose dehydrogenase (ubiquinone-8 as acceptor) (periplasm), encoded by C_RS00720 or C_RS04360.
- Gamma-butyrobetainyl-CoA + L-Carnitine ⇌ L-Carnitinyl-CoA + Gamma-butyrobetaine in the cytosol. Gamma-butyrobetainyl-CoA: carnitine CoA transferase (EC 2.8.3.21), encoded by C_RS00220.
- L-Carnitinyl-CoA ⇌ Crotonobetainyl-CoA + H2O in the cytosol. Carnityl-CoA dehydratse (EC 4.2.1.149), encoded by C_RS00210.
- L-Carnitine + Crotonobetainyl-CoA ⇌ L-Carnitinyl-CoA + Crotonobetaine in the cytosol. Crotonobetainyl-CoA: carnitine CoA transferase (EC 2.8.3.21), encoded by C_RS00220.
- ATP + CoA + Crotonobetaine → ADP + Crotonobetainyl-CoA + Phosphate in the cytosol. Crotonobetaine-CoA Ligase, encoded by C_RS00215.
- ATP + CoA + L-Carnitine → ADP + L-Carnitinyl-CoA + Phosphate in the cytosol. Carnitine-CoA Ligase, encoded by C_RS00215.
- L-Lactate + Ubiquinone-8 → Pyruvate + Ubiquinol-8 in the cytosol. L-Lactate dehydrogenase (ubiquinone) (EC 1.1.2.3), encoded by lldD or (C_RS01950 and C_RS01955 and C_RS01960).
- H2O + Pyruvate + Ubiquinone-8 → Acetate + CO2 + Ubiquinol-8 in the cytosol. Pyruvate oxidase, encoded by C_RS04755.
- D-Lactate + Ubiquinone-8 → Pyruvate + Ubiquinol-8 in the cytosol. D-lactate dehydrogenase, encoded by C_RS12635.
- Hydrogen [cytosol] + 2 H+ [cytosol] + Ubiquinone-8 [cytosol] → 2 H+ [periplasm] + Ubiquinol-8 [cytosol]. Hydrogenase (ubiquinone-8: 2 protons) (periplasm), encoded by (C_RS05235 and C_RS05240 and C_RS05245) or (C_RS17700 and C_RS17705 and C_RS17710 and C_RS17715) or (C_RS15580 and C_RS15585 and hycE and hycD and C_RS15600 and C_RS15605).
- H+ + NADH + Ubiquinone-8 → NAD+ + Ubiquinol-8 in the cytosol. NADH dehydrogenase (ubiquinone-8 ), encoded by C_RS06475.
- 4 H+ [cytosol] + NADH [cytosol] + Ubiquinone-8 [cytosol] → 3 H+ [periplasm] + NAD+ [cytosol] + Ubiquinol-8 [cytosol]. NADH dehydrogenase (ubiquinone-8 & 3 protons) (periplasm) (EC 1.6.5.3), encoded by C_RS13365 and C_RS13370 and C_RS13375 and C_RS13380 and C_RS13385 and C_RS13390 and C_RS13395 and C_RS13400 and C_RS13405 and C_RS13410 and C_RS13415 and C_RS13420 and C_RS13425.
- H+ + NADPH + Ubiquinone-8 → NADP+ + Ubiquinol-8 in the cytosol. NADPH Quinone Reductase (Ubiquinone-8), encoded by C_RS17900.
- NAD+ + NADPH → NADH + NADP+ in the cytosol. NAD transhydrogenase (EC 1.6.1.3, 1.6.1.2, 1.6.1.1), encoded by C_RS23270 or (C_RS09400 and C_RS09405).
- 2 H+ [cytosol] + Nitrate [cytosol] + Ubiquinol-8 [cytosol] → H2O [cytosol] + 2 H+ [periplasm] + Nitrite [cytosol] + Ubiquinone-8 [cytosol]. Nitrate reductase (Ubiquinol-8) (periplasm), encoded by (C_RS08910 and C_RS08915 and C_RS07875 and C_RS07870) or (C_RS07870 and C_RS07875 and C_RS07880 and C_RS07885).
- 5 H+ + 3 NADH + Nitrite → 2 H2O + 3 NAD+ + Ammonium in the cytosol. Nitrite Reductase (NADH) (EC 1.7.1.4, 1.7.1.15), encoded by C_RS19610 and nirD.
- ATP + Diphosphate ⇌ ADP + Inorganic triphosphate in the cytosol. Polyphosphate kinase, encoded by C_RS14340.
- ATP + Phosphate ⇌ ADP + Diphosphate in the cytosol. Polyphosphate kinase, encoded by C_RS14340.
- 2 H+ [periplasm] + NADH [cytosol] + NADP+ [cytosol] → 2 H+ [cytosol] + NAD+ [cytosol] + NADPH [cytosol]. NAD(P) transhydrogenase (periplasm) (EC 1.6.1.1), encoded by C_RS09400 and C_RS09405.
- Ubiquinone-8 + Succinate → Fumarate + Ubiquinol-8 in the cytosol. Succinate dehydrogenase (irreversible), encoded by C_RS03760 and C_RS03765 and C_RS03770 and C_RS03775.
- H+ + NADPH + Oxidized thioredoxin → NADP+ + Reduced thioredoxin in the cytosol. Thioredoxin reductase (NADPH) (EC 1.8.1.9, 1.6.4.5), encoded by (C_RS22185 and C_RS04850) or (C_RS04850 and C_RS14755).
- 2 O2 + Ubiquinol-8 → 2 H+ + 2 Superoxide anion + Ubiquinone-8 in the cytosol. Quinol monooxygenase (Ubiquinol-8), encoded by C_RS17905.
- 2 H+ [cytosol] + Menaquinol 8 [cytosol] + 0.5 O2 [cytosol] → H2O [cytosol] + 2 H+ [periplasm] + Menaquinone 8 [cytosol]. Cytochrome oxidase bd (menaquinol-8: 2 protons) (periplasm), encoded by C_RS05265 and C_RS05270.
- Formate [periplasm] + 2 H+ [cytosol] + Menaquinone 8 [cytosol] → CO2 [periplasm] + H+ [periplasm] + Menaquinol 8 [cytosol]. Formate Dehydrogenase (menaquinone-8) (periplasm), encoded by (C_RS08945 and C_RS08950 and C_RS08955) or (C_RS22890 and C_RS22895 and C_RS08945).
- Dimethyl sulfoxide + Menaquinol 8 → Dimethyl sulfide + H2O + Menaquinone 8 in the cytosol. Dimethyl sulfoxide reductase (Menaquinol 8), encoded by C_RS09320 and C_RS09325 and C_RS09330 and C_RS09335.
- Glycerol 3-phosphate + Menaquinone 8 → Dihydroxyacetone phosphate + Menaquinol 8 in the cytosol. Glycerol-3-phosphate dehydrogenase (menaquinone-8), encoded by C_RS13205 and C_RS13210 and C_RS13215.
- 2 H+ [cytosol] + Menaquinol 8 [cytosol] + Nitrate [cytosol] → H2O [cytosol] + 2 H+ [periplasm] + Menaquinone 8 [cytosol] + Nitrite [cytosol]. Nitrate reductase (Menaquinol-8) (periplasm), encoded by (C_RS08910 and C_RS08915 and C_RS07875 and C_RS07870) or (C_RS07870 and C_RS07875 and C_RS07880 and C_RS07885).
- L-Lactate + Menaquinone 8 → Menaquinol 8 + Pyruvate in the cytosol. L-Lactate dehydrogenase (menaquinone) (EC 1.1.2.3), encoded by lldD or (C_RS01950 and C_RS01955 and C_RS01960).
- H+ + Menaquinol 8 + Trimethylamine N-oxide → H2O + Menaquinone 8 + Trimethylamine in the cytosol. Trimethylamine N-oxide reductase (menaquinol 8), encoded by C_RS09320 and C_RS09325 and C_RS09330 and C_RS09335.
- Hydrogen [cytosol] + 2 H+ [cytosol] + Menaquinone 8 [cytosol] → 2 H+ [periplasm] + Menaquinol 8 [cytosol]. Hydrogenase (menaquinone8: 2 protons) (periplasm), encoded by (C_RS05235 and C_RS05240 and C_RS05245) or (C_RS17700 and C_RS17705 and C_RS17710 and C_RS17715).
- H+ [periplasm] + Menaquinol 8 [cytosol] + Trimethylamine N-oxide [periplasm] → H2O [periplasm] + Menaquinone 8 [cytosol] + Trimethylamine [periplasm]. Trimethylamine N-oxide reductase (menaquinol 8) (periplasm), encoded by C_RS05325 and C_RS05330.
- H+ + Menaquinone 8 + NADH → Menaquinol 8 + NAD+ in the cytosol. NADH dehydrogenase (menaquinone-8 & 0 protons), encoded by C_RS06475.
- Menaquinol 8 + 2 O2 → 2 H+ + Menaquinone 8 + 2 Superoxide anion in the cytosol. Quinol monooxygenase (menaquinol 8), encoded by C_RS17905.
- 4 H+ [cytosol] + Menaquinone 8 [cytosol] + NADH [cytosol] → 3 H+ [periplasm] + Menaquinol 8 [cytosol] + NAD+ [cytosol]. NADH dehydrogenase (menaquinone-8 & 3 protons) (periplasm) (EC 1.6.5.3), encoded by C_RS13365 and C_RS13370 and C_RS13375 and C_RS13380 and C_RS13385 and C_RS13390 and C_RS13395 and C_RS13400 and C_RS13405 and C_RS13410 and C_RS13415 and C_RS13420 and C_RS13425.
- Dimethyl sulfoxide [periplasm] + Menaquinol 8 [cytosol] → Dimethyl sulfide [periplasm] + H2O [periplasm] + Menaquinone 8 [cytosol]. Dimethyl sulfoxide reductase (Menaquinol 8) (periplasm), no gene assigned.
- H+ + Menaquinone 8 + NADPH → Menaquinol 8 + NADP+ in the cytosol. NADPH Quinone Reductase (Menaquinone-8), encoded by C_RS17900.
- 2-Demethylmenaquinone 8 + Glycerol 3-phosphate → 2-Demethylmenaquinol 8 + Dihydroxyacetone phosphate in the cytosol. Glycerol-3-phosphate dehydrogenase (demethylmenaquinone-8) (EC 1.1.99.5), encoded by C_RS13205 and C_RS13210 and C_RS13215.
- 2-Demethylmenaquinol 8 [cytosol] + H+ [periplasm] + Trimethylamine N-oxide [periplasm] → 2-Demethylmenaquinone 8 [cytosol] + H2O [periplasm] + Trimethylamine [periplasm]. Trimethylamine N-oxide reductase (demethylmenaquinol 8) (periplasm), encoded by C_RS05325 and C_RS05330.
- 2-Demethylmenaquinone 8 [cytosol] + Hydrogen [cytosol] + 2 H+ [cytosol] → 2-Demethylmenaquinol 8 [cytosol] + 2 H+ [periplasm]. Hydrogenase (Demethylmenaquinone-8: 2 protons) (periplasm) (EC 1.18.99.1), encoded by (C_RS05235 and C_RS05240 and C_RS05245) or (C_RS17700 and C_RS17705 and C_RS17710 and C_RS17715).
- 2-Demethylmenaquinone 8 + H+ + NADH → 2-Demethylmenaquinol 8 + NAD+ in the cytosol. NADH dehydrogenase (demethylmenaquinone-8 & 0 protons), encoded by C_RS06475.
- 2-Demethylmenaquinone 8 + H+ + NADPH → 2-Demethylmenaquinol 8 + NADP+ in the cytosol. NADPH Quinone Reductase (2-Demethylmenaquinone-8), encoded by C_RS17900.
- 2-Demethylmenaquinone 8 [cytosol] + 4 H+ [cytosol] + NADH [cytosol] → 2-Demethylmenaquinol 8 [cytosol] + 3 H+ [periplasm] + NAD+ [cytosol]. NADH dehydrogenase (demethylmenaquinone-8 & 3 protons) (periplasm) (EC 1.6.5.3), encoded by C_RS13365 and C_RS13370 and C_RS13375 and C_RS13380 and C_RS13385 and C_RS13390 and C_RS13395 and C_RS13400 and C_RS13405 and C_RS13410 and C_RS13415 and C_RS13420 and C_RS13425.

Genes: C_RS21980, C_RS21985, C_RS21990, atpC, C_RS21960, C_RS21965, C_RS21970, C_RS21975, C_RS21995, C_RS00215, C_RS00210, C_RS00220, C_RS05265, C_RS05270, C_RS03815, C_RS03820, C_RS02495, C_RS02500, C_RS02505, C_RS02510, C_RS09320, C_RS09325, C_RS09330, C_RS09335, C_RS22890, C_RS22895, C_RS08945, C_RS08950, C_RS08955, C_RS13205, C_RS13210, C_RS13215, C_RS19895, C_RS00720, C_RS04360, lldD, C_RS01950, C_RS01955, C_RS01960, C_RS12635, C_RS05235, C_RS05240, C_RS05245, C_RS17700, C_RS17705, C_RS17710, C_RS17715, C_RS15580, C_RS15585, hycE, hycD, C_RS15600, C_RS15605, C_RS06475, C_RS13365, C_RS13370, C_RS13375, C_RS13380, C_RS13385, C_RS13390, C_RS13395, C_RS13400, C_RS13405, C_RS13410, C_RS13415, C_RS13420, C_RS13425, C_RS17900, C_RS23270, C_RS09400, C_RS09405, C_RS08910, C_RS08915, C_RS07875, C_RS07870, C_RS07880, C_RS07885, C_RS19610, nirD, C_RS04755, C_RS14340, C_RS03760, C_RS03765, C_RS03770, C_RS03775, C_RS05325, C_RS05330, C_RS22185, C_RS04850, C_RS14755, C_RS17905